A lipid-related gene of Rattus norvegicus (LIPID MAPS Proteome Database).

EC Number: 1.3.8.9
Summary: catalyzes the beta-oxidation of long-chain fatty acids in mitochondrial fatty acid metabolism [RGD, Feb 2006]
Catalytic Activity: A very-long-chain acyl-CoA + electron-transfer flavoprotein = a very-long-chain trans-2,3-dehydroacyl-CoA + reduced electron-transfer flavoprotein.
Cofactor: Name=FAD; Xref=ChEBI:CHEBI:57692;
Function: Active toward esters of long-chain and very long chain fatty acids such as palmitoyl-CoA, mysritoyl-CoA and stearoyl-CoA. Can accommodate substrate acyl chain lengths as long as 24 carbons, but shows little activity for substrates of less than 12 carbons.
Pathway: Lipid metabolism; mitochondrial fatty acid beta- oxidation.
Ptm: S-nitrosylation at Cys-237 in liver improves catalytic efficiency
Similarity: Belongs to the acyl-CoA dehydrogenase family
Subcellular Location: Mitochondrion inner membrane.
Subunit: Homodimer.
KEGG pathways: beta-Oxidation; Fatty acid degradation; Fatty acid metabolism; Metabolic pathways
Reactome pathways: Beta oxidation of palmitoyl-CoA to myristoyl-CoA; Fatty acid, triacylglycerol, and ketone body metabolism; IRE1alpha activates chaperones; Metabolism; Metabolism of lipids and lipoproteins; Metabolism of proteins; Mitochondrial Fatty Acid Beta-Oxidation; mitochondrial fatty acid beta-oxidation of saturated fatty acids; Unfolded Protein Response (UPR); XBP1(S) activates chaperone genes
GO function: acyl-CoA dehydrogenase activity (IDA); fatty-acyl-CoA binding (IDA); flavin adenine dinucleotide binding (IDA); long-chain-acyl-CoA dehydrogenase activity (IDA); very-long-chain-acyl-CoA dehydrogenase activity (IDA)
GO process: fatty acid beta-oxidation (IDA); fatty acid beta-oxidation using acyl-CoA dehydrogenase (IMP); very long-chain fatty acid catabolic process (IMP)
GO component: mitochondrial inner membrane (IDA); mitochondrion (IDA)
Domains: Acyl-CoA dehydrogenase, conserved site; Acyl-CoA dehydrogenase/oxidase C-terminal; Acyl-CoA dehydrogenase/oxidase, N-terminal; Acyl-CoA dehydrogenase/oxidase, N-terminal and middle domain; Acyl-CoA oxidase/dehydrogenase, central domain

The entry described above is Acadvl, acyl-CoA dehydrogenase, very long chain (Rattus norvegicus).